MNXR201670: reaction in the MetaNetX namespace

Reaction: D-alanine + 2 L-leucine + L-proline + D-allo-threonine + A + D-leucine = AH2 + fusahexin + 6 H2O
Not balanced or not checked.
Compounds:
- D-alanine (MNXM1105731; chebi:57416), C3H7NO2, charge 0, SMILES C[C@@H]([NH3+])C(=O)[O-]
- L-leucine (MNXM1106761; chebi:57427), C6H13NO2, charge 0, SMILES CC(C)C[C@H]([NH3+])C(=O)[O-]
- L-proline (MNXM114; chebi:60039), C5H9NO2, charge 0, SMILES O=C([O-])[C@@H]1CCC[NH2+]1
- D-allo-threonine (MNXM3246; chebi:58645), C4H9NO3, charge 0, SMILES C[C@@H](O)[C@@H]([NH3+])C(=O)[O-]
- A (MNXM35; chebi:13193), H4*, charge 0, SMILES [H][*]([H])([H])[H]
- D-leucine (MNXM8497; chebi:143079), C6H13NO2, charge 0, SMILES CC(C)C[C@@H]([NH3+])C(=O)[O-]
- AH2 (MNXM1105763; chebi:17499), H4*, charge 0, SMILES [H][*]([H])([H])[H]
- fusahexin (MNXM1377562; chebi:191392), C30H50N6O7, charge 0, SMILES CC(C)C[C@@H]1NC(=O)[C@@H](C)NC(=O)[C@H](CC(C)C)NC(=O)[C@@H](CC(C)C)NC(=O)[C@@H]2CC[C@H]3O[C@H](C)[C@@H](NC1=O)C(=O)N32
- H2O (WATER; mnx:WATER), H2O, charge 0, SMILES [H]O[H]

The same reaction in each source database:
- Rhea 72047: D-allo-threonine + D-leucine + D-alanine + L-proline + 2 L-leucine + A = fusahexin + AH2 + 6 H2O
